microRNA: hsa-miR-6509-5p
Species: Homo sapiens
Database: miRTarBase
Content: experimentally tested microRNA to target interactions; genes are those of the organism named

Weak evidence from HITS-CLIP, PMID 19536157 (1):
RLN1

Weak evidence from HITS-CLIP, PMID 23313552 (3):
PNPO, PTPDC1, RDH10

Weak evidence from HITS-CLIP, PMID 23824327 (9):
- RICTOR (RPTOR independent companion of MTOR complex 2)
- PELO (pelota mRNA surveillance and ribosome rescue factor)
- CAPN6 (calpain 6)
- UBA6 (ubiquitin like modifier activating enzyme 6)
- VWC2L (von Willebrand factor C domain containing 2 like)
- ZKSCAN1 (zinc finger with KRAB and SCAN domains 1)
- CAPRIN1 (cell cycle associated protein 1)
- REL (REL proto-oncogene, NF-kB subunit)
- FOXN3 (forkhead box N3)

Weak evidence from HITS-CLIP, PMID 27418678 (3):
- ACVR2B (activin A receptor type 2B)
- DCD (dermcidin)
- TNRC6B (trinucleotide repeat containing adaptor 6B)

Weak evidence from PAR-CLIP, PMID 20371350 (5):
- CENPQ (centromere protein Q)
- RHOA (ras homolog family member A)
- SLC35G1 (solute carrier family 35 member G1)
- YWHAE (tyrosine 3-monooxygenase/tryptophan 5-monooxygenase activation protein epsilon)
- ZNF268 (zinc finger protein 268)

Weak evidence from PAR-CLIP, PMID 21572407 (8):
CNNM2, FAM135A, HOXC8, JMY, KCNJ2, MED10, PGM3, SNX10

Weak evidence from PAR-CLIP, PMID 22012620 (6):
CELF1, DDAH1, MTMR1, MYCN, SOD2, SULT1B1

Weak evidence from PAR-CLIP, PMID 22100165 (1):
- KDM6A (lysine demethylase 6A)

Weak evidence from PAR-CLIP, PMID 23446348 (4):
- NAP1L1 (nucleosome assembly protein 1 like 1)
- SERBP1 (SERPINE1 mRNA binding protein 1)
- PPP1R1A (protein phosphatase 1 regulatory inhibitor subunit 1A)
- PHF8 (PHD finger protein 8)

Weak evidence from PAR-CLIP, PMID 23592263 (12):
- NKAPD1 (NKAP domain containing 1)
- PLA2G2D (phospholipase A2 group IID)
- BTBD3 (BTB domain containing 3)
- RAB31 (RAB31, member RAS oncogene family)
- EFHD2 (EF-hand domain family member D2)
- ADM (adrenomedullin)
- G2E3 (G2/M-phase specific E3 ubiquitin protein ligase)
- TMEM170A (transmembrane protein 170A)
- GLO1 (glyoxalase I)
- AP4E1 (adaptor related protein complex 4 subunit epsilon 1)
- TMED5 (transmembrane p24 trafficking protein 5)
- CCNT1 (cyclin T1)

Weak evidence from PAR-CLIP, PMID 24398324 (3):
GATA6, PTBP2, SPTSSA

Weak evidence from PAR-CLIP, PMID 26701625 (5):
LUC7L2 HSPA8 RPAP1 FMC1-LUC7L2 SH2D5

Weak evidence from PAR-CLIP, PMID 27292025 (1):
IL6R
